XB-ART-56898: Frog Skin Innate Immune Defences
Organism: Xenopus laevis
Type: Gene Ontology causal activity model
Gene products: levi.L, magainins.L, pgq.L, xt6l.L

Steps, upstream to downstream:
1. activity of magainins.L [author statement supported by traceable reference: PMID 30692997]
   is causally upstream of or within step 2 (antimicrobial peptide biosynthetic process) [author statement supported by traceable reference: PMID 30692997]

2. antimicrobial peptide biosynthetic process
   occurs in: granular gland [PMID 30692997]
   is causally upstream of or within innate immune response [author statement supported by traceable reference: PMID 30692997]

3. activity of pgq.L [author statement supported by traceable reference: PMID 30692997]
   is causally upstream of or within step 4 (antimicrobial peptide biosynthetic process) [author statement supported by traceable reference: PMID 30692997]

4. antimicrobial peptide biosynthetic process
   occurs in: granular gland [PMID 30692997]
   is causally upstream of or within innate immune response [author statement supported by traceable reference: PMID 30692997]

5. activity of levi.L [author statement supported by traceable reference: PMID 30692997]
   is causally upstream of or within step 6 (antimicrobial peptide biosynthetic process) [author statement supported by traceable reference: PMID 30692997]

6. antimicrobial peptide biosynthetic process
   occurs in: granular gland [PMID 30692997]
   is causally upstream of or within innate immune response [author statement supported by traceable reference: PMID 30692997]

7. activity of xt6l.L [author statement supported by traceable reference: PMID 30692997]
   is causally upstream of or within step 8 (antimicrobial peptide biosynthetic process) [author statement supported by traceable reference: PMID 30692997]

8. antimicrobial peptide biosynthetic process
   occurs in: granular gland [PMID 30692997]
   is causally upstream of or within innate immune response [author statement supported by traceable reference: PMID 30692997]